A drug

## Properties
* Formula: C20H21NO3
* Exact mass: 323.1521
* Mol weight: 323.38

## Efficacy
* Respiratory stimulant

The drug described above: Dimefline (INN)
KEGG drug D07847

## Classification
* Anatomical Therapeutic Chemical (ATC) classification > R RESPIRATORY SYSTEM > R07 OTHER RESPIRATORY SYSTEM PRODUCTS > R07A OTHER RESPIRATORY SYSTEM PRODUCTS > R07AB Respiratory stimulants > R07AB08 Dimefline

## Comment
* ATC code: R07AB08
* Chemical structure group: DG01121

## Cross-references
* CAS: 1165-48-6
* PubChem: 96024544
* LigandBox: D07847
* NIKKAJI: J7.294J
